Glycation and Glycosylation in Cardiovascular Remodeling: Focus on Advanced Glycation End Products and O-Linked Glycosylations as Glucose-Related Pathogenetic Factors and Disease Markers
Glycation and Glycosylation in Cardiovascular Remodeling: Focus on Advanced Glycation End Products and O-Linked Glycosylations as Glucose-Related Pathogenetic Factors and Disease Markers. Elena Dozio, et al. J Clin Med. 2021 Oct;10(20):4792. PMC8539574, F2

The Hexosamine Biosynthetic Pathway (HBP) and dynamic interplay between O-GlcNAc and O-phosphate. Once in the cells, glucose is enzymatically metabolized by Hexokinase (HK) to Glucose-6-Phosphate (Glc-6-P), which is then converted by Glc-6-P isomerase (GPI) into Glc-6-P to Fructose-6-phosphate (Fruc-6-P). About 3–5% of Fruc-6-P is metabolized to Glucosamine-6-phosphate (GlcN-6-P) by Glutamine Fructose-6-phosphate AmidoTransferase (GFAT). Glucosamine-6-Phosphate N-Acetyltransferase 1 (GNPNAT1) utilizes acetyl-CoA to convert GlcN-6-P into N-Acetylglucosamine-6-Phosphate (GlcNAc-6-P), which is then converted by Phospho-Acetyl Glucosamine Mutase 1 (AGM1) into N-acetylglucosamine-1-phosphate (GlcNAc-1-P). By utilizing Uridine Triphosphate (UTP), UDP-N-Acetylglucosamine Pyrophosphorylase (UAP) converts GlcNAc-1-P to Uridine diphosphate N-acetylglucosamine (UDP-GlcNAc). O-GlcNac modification and phosphorylation are reciprocal events because the site of attachment is the same or is adjacent to Ser/Thr residues. Two highly conserved enzymes mediate the addition and removal of the UDP-GlcNAc: OGlcNAc transferase (OGT) and O-GlcNAcase (OGA), respectively.

Automatic matches of the figure's words to Homo sapiens gene names (unchecked): GPI, GNPNAT1, OGT, OGA
Automatic matches of the figure's words to Mus musculus gene names (unchecked): Hk, Gnpnat1, Ogt, Oga, H20
